# SWI/SNF-related matrix-associated actin-dependent regulator of chromatin subfamily B member 1
KEGG ortholog K11648
Symbol: SMARCB1, SNF5, INI1

[Pathways]
- ATP-dependent chromatin remodeling (map03082)
- Viral life cycle - HIV-1 (map03250)
- Thermogenesis (map04714)
- Hepatocellular carcinoma (map05225)

[Diseases]
- Autosomal dominant intellectual developmental disorder (H00773)
- Rhabdoid predisposition syndrome (H01134)
- Coffin-Siris syndrome (H01403)
- Meningioma (H01556)
- Schwannomatosis (H02945)

[Functional classification]
- KEGG Orthology (KO) > Brite Hierarchies > Protein families: metabolism > Protein phosphatases and associated proteins
- KEGG Orthology (KO) > Brite Hierarchies > Protein families: genetic information processing > Transcription machinery
- KEGG Orthology (KO) > Brite Hierarchies > Protein families: genetic information processing > Chromosome and associated proteins
- Protein phosphatases and associated proteins > Protein serine/threonine phosphatases > Phosphoprotein phosphatases (PPPs) > Protein phosphatase-1 > PP1-interacting proteins (PIPs)
- Transcription machinery > Eukaryotic type > RNA polymerase II system > Coactivators > BAF/PBAF complex
- Transcription machinery > Eukaryotic type > RNA polymerase II system > Coactivators > SWI/SNF complex
- Chromosome and associated proteins > Eukaryotic type > Chromatin remodeling factors > BAF complex
- Chromosome and associated proteins > Eukaryotic type > Chromatin remodeling factors > PBAF complex
- Chromosome and associated proteins > Eukaryotic type > Chromatin remodeling factors > SWI/SNF complex

[Genes in model organisms]
- Homo sapiens (human): SMARCB1
- Mus musculus (house mouse): Smarcb1
- Drosophila melanogaster (fruit fly): Snr1
- Caenorhabditis elegans (nematode): snfc-5
- Saccharomyces cerevisiae (budding yeast): SNF5
- Arabidopsis thaliana (thale cress): BSH
- Rattus norvegicus (rat): Smarcb1
- Danio rerio (zebrafish): smarcb1b, smarcb1a
- Schizosaccharomyces pombe (fission yeast): snf5
- Oryza sativa japonica (Japanese rice): 4330573

[References]
- Pan X et al. Chromatin-remodeling factor INI1/hSNF5/BAF47 is involved in activation of the colony stimulating factor 1 promoter. Mol Cells 20:183-8 (2005)
- Kalpana GV et al. Binding and stimulation of HIV-1 integrase by a human homolog of yeast transcription factor SNF5. Science 266:2002-6 (1994) PMID:7801128
